Causal activity model. Organism: Dictyostelium discoideum.

1. diguanylate cyclase activity, enabled by DDB_G0283453 [direct assay: PMID  22864416]
   output: c-di-GMP [PMID  22864416]
   part of: c-di-GMP signaling (part of sorocarp stalk development) [PMID  22864416]
2. adenylate cyclase activity, enabled by acaA [direct assay: PMID 28057864]
   output: 3',5'-cyclic AMP [PMID 10556070]
   part of: sorocarp stalk development [PMID 28057864]
   small-molecule activator (+): c-di-GMP
3. cAMP-dependent protein kinase activity, enabled by pkaC [direct assay: PMID 28057864]
   part of: sorocarp stalk development [PMID 28057864]
   small-molecule activator (+): 3',5'-cyclic AMP

Gene products: DDB_G0283453, acaA, pkaC

Model: c-di-GMP signaling in D. discoideum